Mathematical Modeling of Complement Pathway Dynamics for Target Validation and Selection of Drug Modalities for Complement Therapies
Mathematical Modeling of Complement Pathway Dynamics for Target Validation and Selection of Drug Modalities for Complement Therapies. Loveleena Bansal, et al. Front Pharmacol. 2022;13:855743. PMC9061988, F1

Simplified overview of the processes in the complement pathway model for plasma and cell surface reactions. Key processes shown here: alternative pathway (AP) tickover, regulation by FH and FI in plasma and cell surface, AP surface amplification, terminal pathway, and surface regulators: sialic acid, DAF, and CD59. Dynamics for binding of complement proteins to Properdin are not included here for simplicity and represented separately in . Other key processes included in the model but not shown here: dynamics of regulation by CR1, clusterin, and vitronectin.

Automatic matches of the figure's words to Homo sapiens gene names (unchecked): C6, CS, FH, C9, CD59
